MNXR132462: reaction in the MetaNetX namespace

Reaction: 17beta-Estradiol-6-carboxymethyloxime-Bovine serum albumin-Fluorescein isothiocyanate + Estradiol-binding site = Binding site-ligand complex
Not balanced or not checked.

The same reaction in each source database:
- SABIO-RK 13921: 17beta-Estradiol-6-carboxymethyloxime-Bovine serum albumin-Fluorescein isothiocyanate + Estradiol-binding site = Binding site-ligand complex
